MNXR165939: N-acyl-D-aspartate deacylase

Reaction: D-aspartate (MNXM1364496) + a carboxylate (MNXM739611) = an N-acyl-D-aspartate (MNXM4714) + H2O (WATER)
Not balanced or not checked.
Compounds:
- D-aspartate (MNXM1364496; chebi:29990), C4H6NO4, charge -1, SMILES [NH3+][C@H](CC(=O)[O-])C(=O)[O-]
- a carboxylate (MNXM739611; chebi:29067), CO2*, charge -1, SMILES [*]C(=O)[O-]
- an N-acyl-D-aspartate (MNXM4714; chebi:57512), C5H4NO5*, charge -2, SMILES [*]C(=O)N[C@H](CC(=O)[O-])C(=O)[O-]
- H2O (WATER; mnx:WATER), H2O, charge 0, SMILES [H]O[H]
EC numbers: 3.5.1.83 (N-acyl-D-aspartate deacylase)

The same reaction in each source database:
- Rhea 18285: an N-acyl-D-aspartate + H2O = D-aspartate + a carboxylate
